EC 3.4.22.27: cathepsin S (BRENDA) (part 17 of 19)
Reaction: similar to cathepsin L, but with much less activity on Z-Phe-Arg-/-NHMec, and additional information activity on the Z-Val-Val-Arg-/- compound

Post-translational modification:
- glycoprotein; Homo sapiens [Brömme 1993]
- glycoprotein (cahepsin Sa has four N-glycosylation sites, it contains more N-glycosylation sites than cathepsin S); Tachysurus fulvidraco [Wang 2017]
- glycoprotein (potential N-glycosylation site at the Asn98 residue, important for CTSS transportation into lysosomes); Ictalurus punctatus [Yeh 2008]
- glycoprotein (the enzyme is expected to contain carbohydrate); Bos taurus [Kirschke 1989]
- proteolytic modification (37000 Da cathepsin S precursor); Homo sapiens [Wiederanders 1992]
- proteolytic modification (autocatalytic activation of procathepsin S, recombinant procathepsin S is capable of autocatalytic processing at neutral pH in the presence of about 20fold activating glycosaminoglycans, or polysaccharides, such as dextran sulfate, chondroitin sulfates A and E, and dermatan sulfate, activation via electrostatic interaction with procathepsin S, heparin, heparan sulfate, and hyaluronic acid have poor or no effect); Homo sapiens [Vasiljeva 2005]
- proteolytic modification (identification of internal autoproteolytic cleavage sites within the prosegment of procathepsin S. Contribution of a plausible unimolecular autoproteolytic event for the processing of the zymogen); Homo sapiens [Quraishi 2001]
- proteolytic modification (optimization of the in vitro folding conditions for cathepsin S); Homo sapiens [Tobbell 2002]
- proteolytic modification (structural stability and the folding of procathepsin S are considerably dependent on an aromatic stack built by the residue Trp28, Trp31 and Trp52); Homo sapiens [Wiederanders 2000]
- proteolytic modification (the cDNA encodes a 330-residue protein with a 17-amino acid putative signal sequence, 95-residue ürpregion, and 216-residue mature protein); Rattus norvegicus [Petanceska 1992]
- proteolytic modification (the cDNA predicts a 331-amino acid prepro-cathepsin S); Homo sapiens [Shi 1992]
- proteolytic modification (the folding of cathepsin S depends on ist proregion, the prodomain core and the hairpin region are important for the foldase function); Homo sapiens [Pietschmann 2002]
- proteolytic modification (the precursor can be activated in vitro at ph 4.5 and 40°C under reducing conditions. The in vitro activated enzyme has a NH2-terminal extension when compared with the native bovine enzyme. The precursor of cathepsin S can also be efficiently transformed into the mature enzyme by treatment with subtilisin BPN‘. The MW of the nonglycosylated precursor is 35900 Da); Homo sapiens [Brömme 1993]
- proteolytic modification (the prepeptide of CATS is removed during the passage to the endoplasmic reticulum and the procathepsin undergoes proteolytic processing to the mature enzyme in the lysosomal compartment); Mus musculus [Wendt 2008]
- proteolytic modification (the proenzyme is autocatalytically processed to active cathepsin S at pH 4.5 in the presence of an excess of cysteine and catalytic amounts of dextran sulfate); Homo sapiens [Kopitar 1996]
- proteolytic modification (the propeptide domain of procathepsin S shows chaperone function); Homo sapiens [Wiederanders 2000]

Variants:
- addition of a carboxy-terminal hexahistidine purification tag has no effect on the kinetic characterization of any of the enzyme forms against butyloxycarbonyl-Val-Leu-Lys-7-amido-4-methylcoumarin substrate; Mus musculus, Rattus norvegicus [Mason 2001]
- cathepsin S-deficient mutant mice lack the TAP-independent vacuolar pathway of MHC class I crosspresentation, and have reduced crosspriming to particulate and cell-associated antigens as well as to influenza virus, overview; Mus musculus [Shen 2004]
- cathepsin S-deficient mutant mice show impaired degradation of the invariant chain in antigen presenting cells alng with resistance to collagen-induced arthritis and autoimmune myasthenia gravis; Mus musculus [Alper 2006]
- generation of Cat S null mutant mice showing increased resistance to the development of experimental autoimmune myasthenia gravis with reduced responses of B- and T-cells to acetylcholine receptor antigen compared to wild-type mice; Mus musculus [Yang 2005]
- generation of Cat S-deficient knockout mice mutants showing accumulation of MHC class II molecules bound to the 10 kDa fragment of Ii, knockout mice phenotype, overview; Mus musculus [Liu 2004]
- generation of Cat S-deficient mutant mice, the mutant mice demonstrate impaired angiogenesis and tumor cell proliferation; Mus musculus [Wang 2006]
- generation of enzyme knockout CatS-/- mice; Mus musculus [Dekita 2017]
- generation of enzyme-deficient mutant murine splenocytes, which show enlarged endosome forms lacking the multivesicular morphology due to accumulation of MHC class II-associated invariant chain Ii, cells lacking both CatS and MHC class II-associated invariant chain Ii show normal endosome size but absence of endosomal membranes; Mus musculus [Boes 2005]
- generation of siRNA Cat-S knockout mice; Mus musculus [Kumar Vr 2016]
- C146A (site-directed mutagenesis, inactive active site mutant); Sciaenops ocellatus [Sun 2016]
- C25S (crystal structure determination); Homo sapiens [Liu 2004]
- C25S (inactive mutant enzyme); Homo sapiens [Brömme 1993]
- DELTAW52-N63 (the mutant procathepsin S is expressed in HEK 293 cells as a stable protein. However it is not processed to mature cathepsin S as is the wild-type procathepsin S); Homo sapiens [Wiederanders 2000]
- E44A (mutant procathepsin S shows lysosomal localization); Homo sapiens [Wiederanders 2000]
- G137C (recombinant rat Cat S mutant shows no inhibition by 6-[[4-(4-acetylpiperazin-1-yl)phenoxy]methyl]-7-(2-cyclohexylethyl)-7H-pyrrolo[2,3-d]pyrimidine-2-carbonitrile or 6-[[4-(4-acetylpiperazin-1-yl)-2-fluorophenoxy]methyl]-7-(2-cyclohexylethyl)-7H-pyrrolo[2,3-d]pyrimidine-2-carbonitrile or 6-[[4-(4-acetylpiperazin-1-yl)phenoxy]methyl]-7-[2-(4,4-difluorocyclohexyl)ethyl]-7H-pyrrolo[2,3-d]pyrimidine-2-carbonitrile); Rattus norvegicus [Irie 2008d]
- N104Q (no substantial maturation of the mutant has been observed); Homo sapiens [Wiederanders 2000]
- W52A (mutant enzyme does not show a lysosomal localization); Homo sapiens [Wiederanders 2000]

Subunits:
- enzyme SoCatS possesses the typical cathepsin S domain architecture, i.e. a signal peptide (residues 1-21), an N-terminal proregion known as protease inhibitor I-29 (residues 34-94), and a C-terminal C1-peptidase domain (residues 122-337); Sciaenops ocellatus [Sun 2016]
- most of the loss of procathepsin S occurs during folding, probably because of aggregation. Concentrations lower than 0.02 mg/ml of procathepsin S are necessary to minimise such aggregation; Homo sapiens [Kopitar 1996]
- the enzyme contains a signal peptide (1-17 aa), a propeptide inhibitor domain (18-113 aa), and a mature peptide (114-326 aa). The mature peptide consists of four catalytic residues (Gln132, Cys138, His274, and Asn294), four N-glycosylation sites, eight conserved cysteine sites, and six dominant subsites for the binding of specific substrates; Tachysurus fulvidraco [Wang 2017]
- x * 23682, calculation from nucleotide sequence; Bos taurus [Brömme 1991]
- x * 23700, calculation from nucleotide sequence; Bos taurus [Kirschke 1989]
- x * 24000, 2-D gel electrophoresis; Mus musculus [Lindahl 2009]
- x * 24000, SDS-PAGE; Bos taurus, Homo sapiens [Kirschke 1986, Brömme 1996, Kopitar 1996, Brömme 1993]
- x * 26000, SDS-PAGE; Canis lupus familiaris, Saimiri boliviensis [Baker 2003]
- x * 36500, about, sequence calculation; Tachysurus fulvidraco [Wang 2017]
- x * 37330, sequence calculation; Sciaenops ocellatus [Sun 2016]
- monomer (1 * 24000); Bos taurus [Liu 2004]
- monomer (enzyme has 217 amino acids, the structure of CatS is composed of 2 domains); Homo sapiens [Markt 2008]

Molecular weight:
- 16000 Da (His-tagged recombinant propeptide, SDS-PAGE); Homo sapiens [Burden 2008]
- 20000 Da (gel filtration); Bos taurus [Kirschke 1989]
- 23682 Da (x * 23682, calculation from nucleotide sequence); Bos taurus [Brömme 1991]
- 23700 Da (x * 23700, calculation from nucleotide sequence); Bos taurus [Kirschke 1989]
- 24000 Da (1 * 24000); Bos taurus [Liu 2004]
- 24000 Da (activated CatS is a single chain polypeptide); Homo sapiens [Seo 2009]
- 24000 Da (x * 24000, 2-D gel electrophoresis); Mus musculus [Lindahl 2009]
- 24000 Da (x * 24000, SDS-PAGE); Bos taurus, Homo sapiens [Kirschke 1986, Brömme 1996, Kopitar 1996, Brömme 1993]
- 24560 Da (calculated from amino acid sequence); Homo sapiens [Kramer 2007]
- 25000 Da (SDS-PAGE); Homo sapiens [Rueckrich 2006]
- 25000 Da (Western blot); Homo sapiens [Wilder 2011]
- 26000 Da (x * 26000, SDS-PAGE); Canis lupus familiaris, Saimiri boliviensis [Baker 2003]
- 30000 Da (gel filtration); Oryctolagus cuniculus [Maciewicz 1988]
- 30500 Da (gel filtration); Oryctolagus cuniculus [Cookson 1985]
- 36000 Da (inactive precursor); Homo sapiens [Seo 2009]
- 36700 Da (calculated from 329-amino acid sequence, the complete CTSS cDNA comprises 1530 nucleotides including a 96-nucleotide 5'-untranslated region, a 990-nucleotide open reading frame and a 444-nucleotide 3'-untranslated region); Ictalurus punctatus [Yeh 2008]
- 37000 Da (proform of CATS, confirmed by Western blot analysis); Rattus norvegicus [Leichsenring 2008]

pH optimum:
- 4.5 (assay at); Homo sapiens [Cheng 2008]
- 5.5 (and a second lower pH-optimum at pH 8.0); Mus musculus, Canis lupus familiaris [Baker 2003]
- 5.5 (assay at); Mus musculus, Homo sapiens, Ovis aries [Wang 2006, Polyakova 2009, Luetzner 2008, Li 2009]
- 5.5 (hydrolysis of benzyloxycarbonyl-Val-Val-Arg-7-amido-4-methylcoumarin); Mus musculus, Canis lupus familiaris [Baker 2003]
- 6 (assay at); Homo sapiens [Barry 2012]
- 6 (hydrolysis of benzyloxycarbonyl-Val-Val-Arg-7-amido-4-methylcoumarin); Homo sapiens [Baker 2003]
- 6-6.5; Homo sapiens [Brömme 1996]
- 6-6.5 (reaction with benzyloxycarbonyl-Phe-Arg-7-amido-4-methylcoumarin); Bos taurus [Brömme 1989]
- 6-6.5 (reaction with benzyloxycarbonyl-Val-Val-Arg-7-amido-4-methylcoumarin); Homo sapiens [Brömme 1993]
- 6.5; Homo sapiens [Liu 2004]
- 6.5 (assay at); Homo sapiens [Ayesa 2009]
- 6.5 (autocatalysis assay at); Homo sapiens [Vasiljeva 2005]
- 6.5 (hydrolysis of benzyloxycarbonyl-Val-Val-Arg-7-amido-4-methylcoumarin); Saimiri boliviensis [Baker 2003]
- 6.5 (maximum kcat/Km, substrate: o-aminobenzoic acid-Leu-Glu-Gln-(N-[2,4-dinitrophenyl]ethylenediamine)); Homo sapiens [Oliveira 2010]
- 6.5 (reaction with benzyloxycarbonyl-Phe-Arg-7-amido-4-methylcoumarin or benzyloxycarbonyl-Val-Val-Arg-7-amido-4-methylcoumarin); Rattus norvegicus [Schmid 1997]
- 7.5; Sciaenops ocellatus [Sun 2016]
- 8; Paralichthys olivaceus [Kim 2010]
- 8.5; Tachysurus fulvidraco [Wang 2017]

pH range:
- 3.5-8 (pH 3.5: about 60% of maximal activity, pH 7.0: about 50% of maximal activity, pH 8.0: about 60% of maximal activity, hydrolysis of benzyloxycarbonyl-Val-Val-Arg-7-amido-4-methylcoumarin); Saimiri boliviensis [Baker 2003]
- 3.5-8.5 (pH 3.5: about 50% of maximal activity, pH 7.5: about 40% of maximal activity, pH 8.0: about 85% of maximal activity, pH 8.5: about 30% of maximal activity, hydrolysis of benzyloxycarbonyl-Val-Val-Arg-7-amido-4-methylcoumarin); Canis lupus familiaris [Baker 2003]
- 3.5-8.5 (pH 3.5: about 55% of maximal activity, pH 7.5: about 50% of maximal activity, pH 8.0: about 70% of maximal activity, pH 8.5: about 35% of maximal activity, hydrolysis of benzyloxycarbonyl-Val-Val-Arg-7-amido-4-methylcoumarin); Mus musculus [Baker 2003]
- 3.5-9 (pH profiles of autocatalytic processing activity in presence or absence of dermatan sulfate, overview); Homo sapiens [Vasiljeva 2005]
- 4.5-7.8 (active range); Homo sapiens [Liu 2004]
- 4.5-8; Bos taurus [Baker 2003]
- 4.5-8 (pH 4.5: about 35% of maximal activity, pH 7.5: about 40% of maximal activity, pH 8.0: about 50% of maximal activity, hydrolysis of benzyloxycarbonyl-Val-Val-Arg-7-amido-4-methylcoumarin); Homo sapiens [Baker 2003]
- 4.5-8 (pH 4.5: about 55% of maximal activity, pH 8.0: about 65% of maximal activity); Bos taurus [Brömme 1989]
- 4.5-8 (pH 4.5: about 60% of maximal activity, pH 8.0: about 40% of maximal activity, reaction with benzyloxycarbonyl-Val-Val-Arg-7-amido-4-methylcoumarin); Homo sapiens [Brömme 1993]
- 4.5-9 (substrate: o-aminobenzoic acid-Leu-Glu-Gln-(N-[2,4-dinitrophenyl]ethylenediamine)); Homo sapiens [Oliveira 2010]
- 5-7.5 (pH 5.0: about 20% of maximal activity, pH 7.5: about 40% of maximal activity, reaction with benzyloxycarbonyl-Phe-Arg-7-amido-4-methylcoumarin or benzyloxycarbonyl-Val-Val-Arg-7-amido-4-methylcoumarin); Rattus norvegicus [Schmid 1997]
- 5.5-8.5 (pH 5.5: about 45% of maximal activity, pH 8.5: about 50% of maximal activity, reaction with benzyloxycarbonyl-Phe-Arg-7-amido-4-methylcoumarin); Rattus norvegicus [Petanceska 1992]

Temperature optimum:
- 25 °C (assay at); Homo sapiens [Cheng 2008]
- 30 °C (assay at); Ovis aries [Polyakova 2009]
- 35 °C; Tachysurus fulvidraco [Wang 2017]
- 37 °C (assay at); Mus musculus, Homo sapiens, Paralichthys olivaceus [Wang 2006, Markt 2008, Li 2009, Kim 2010, Hamm-Alvarez 2014]
- 37 °C (autocatalysis assay at); Homo sapiens [Vasiljeva 2005]
- 50 °C; Sciaenops ocellatus [Sun 2016]

Temperature range:
- cathepsin S is a cysteine protease that is able to work outside the lysosome and in a wide range of pH; Ovis aries [Polyakova 2009]

pI:
- 5.96 (calculated from amino acid sequence); Ictalurus punctatus [Yeh 2008]
- 6 (sequence calculation); Tachysurus fulvidraco [Wang 2017]
- 6.07 (sequence calculation); Sciaenops ocellatus [Sun 2016]
- 6.5; Bos taurus [Dolenc 1992]
- 6.8 (isoelectric focusing); Oryctolagus cuniculus [Maciewicz 1988]
- 7 (isoelectric focusing); Bos taurus [Kirschke 1989]
- 7.1; Oryctolagus cuniculus [Cookson 1985]
- 8.3 (isoelectric focusing); Homo sapiens [Brömme 1993]

pH stability:
- CatS is markedly more stable at extracellular pH, which indicates that it may play a role in extracellular proteolysis; Homo sapiens [Seo 2009]
- 4 (10-12% loss of activity after 60 min in presence of dithiothreitol and EDTA, 70% inactivation after 60 min in absence of dithiothreitol and EDTA); Bos taurus [Kirschke 1989]
- 4.6 (best condition for auto-activation); Homo sapiens [Kramer 2007]
- 4.7 (37°C, about 40% retention of activity after 15 min); Rattus norvegicus [Petanceska 1992]
- 5.5-7 (40°C, stable for 240 min in presence of dithiothreitol and EDTA); Bos taurus [Kirschke 1989]
- 7 (37°C, more than 80% retention of activity after 15 min); Rattus norvegicus [Petanceska 1992]
- 7.5 (37°C, 60 min, stable); Rattus norvegicus [Schmid 1997]
- 7.5 (40°C, 10-12% loss of activity after 60 min in presence of dithiothreitol and EDTA); Bos taurus [Kirschke 1989]
- 8.5 (37°C, about 50% retention of activity after 15 min); Rattus norvegicus [Petanceska 1992]

Thermal stability:
- 26 °C (at temperatures above 26°C activity rapidly declines after short initial increase); Homo sapiens [Kramer 2007]
- 37 °C (15 min, retention of more than 80% enzyme activity at pH 7.0, about 40% retention at pH 4.7 and about 50% retention at pH 8.5); Rattus norvegicus [Petanceska 1992]
- 37 °C (pH 7.5, 60 min, stable); Rattus norvegicus [Schmid 1997]
- 40 °C (pH 5.5-7.0, in presence for dithiothreitol and EDTA stable for 240 min. 10-12% of the enzyme activity is lost after 60 min at pH 7.5 or pH 4.0. In absence of dithiothreitol and EDTA the enzyme is inactivated at pH 4.0 by 70% after 60 min); Bos taurus [Kirschke 1989]
- 50 °C (above, inactivated within min); Homo sapiens [Brömme 1993]

Stability:
- the enzyme is partially destroyed by autolysis of the homogenate at pH 4.2; Bos taurus [Kirschke 1989]

Storage:
- -10°C, 0.012-0.04 mM cathepsin S, 100 mM sodium acetate buffer, pH 5.5, 1 mM EDTA, stable for 8 months. In presence of 0.5 mM Hg2+ and 1 mM EDTA rapid decrease of about 50% of the activity which then remains unchanged for 3 months; Bos taurus [Kirschke 1989]

Crystal structure:
- 2.5 A structure of a complex between human cathepsin S and a potent irreversible inhibitor, vapor diffusion methods at 17°C, where the reservoir contains 1.25 M ammonium sulfate, 70 mM MES, pH 6.5, and 7 mM CoCl2; Homo sapiens [McGrath 1998]
- cathepsin S mixed with morpholine-4-carboxylic acid [1S-(2-benzyloxy-1R-cyano-ethylcarbamoyl)-3-methylbutyl]amide, crystals are grown by vapor diffusion at room temperature in hanging drops; Homo sapiens [Ward 2002]
- cathepsin S-inhibitor complex with the mechanism-based inhibitor Mu(morpholine urea)-Phe-homoPhe-vinylsulfonyl-benzene, vapor diffusion with hanging drops, optimization of parameters results in diffraction-quality crystals produced in 0.2 M (NH4)3PO4, 0.1 M Na3-citrate, pH 5.6 at 17°C. The best crystals to date have been obtained by feeding the crystal drop with 0.0003 ml of protein solution every 5 days for approximately 2 months; Homo sapiens [Brömme 1996]
- crystal complex of cathepson S with potent covalent inhibitors, microcrystals are grown at 22°C by hanging drop vapor diffusion method; Homo sapiens [Pauly 2003]
- crystallization of the enzyme in complex with an heterocyclic arylaminoethyl amide inhibitor, crystallization in presence of 0.2 M zinc acetate, X-ray diffraction structure determination and analysis at 1.8 A resolution; Homo sapiens [Tully 2006a]
- determination of the crystal structure of the enzyme cocrystallized with the irreversible vinyl-sulfone inhibitor APC-2848 or with a reversible dipeptide-nitrile inhibitor, crystal structure determination of the C25S mutant cathepsin S; Homo sapiens [Liu 2004]

Cloning:
- apolipoprotein-deficient with minus or plus catS are assigned to chronic renal disease; Mus musculus [Aikawa 2009]
- chimeric LDLr-/-mice deficient in leucocyte cathepsin S are generated by bone marrow transplantation; Mus musculus [de Nooijer 2009]
- DELTAW52-N63 mutant procathepsin S is expressed in HEK 293 cells as a stable protein. However it is not processed to mature cathepsin S as is the wild-type procathepsin S; Homo sapiens [Wiederanders 2000]
- DNA and amino acid sequence determination and analysis, sequence comparisons and phylogenetic analysis; Sciaenops ocellatus [Sun 2016]
- expressed as inclusion bodies in Escherichia coli; Homo sapiens [Tobbell 2002]
- expressed by using the baculovirus expression system; Homo sapiens [Thurmond 2004]
- expressed in baculovirus; Homo sapiens [Ayesa 2009]
- expressed in Escherichia coli; Homo sapiens [Rueckrich 2006, Chang 2007, Kramer 2007]
- expressed in Escherichia coli strain BL21 (DE3); Homo sapiens [Novinec 2007]
- expressed in Pichia pastoris; Homo sapiens [Coppini 2010, Oliveira 2010]
- expression as a glutathione S-transferase-fusion protein; Rattus norvegicus [Petanceska 1992]
- expression in baby hamster kidney cells and transport to lysosomes via the mannose 6-phosphate receptor pathway; Homo sapiens [Wiederanders 1992]
- expression in baculovirally infected Sf9 insect cells along with humanized forms truncated by eight residues at the amino-terminus; Mus musculus, Rattus norvegicus [Mason 2001]
- expression in Escherichia coli strain BL21(DE3) in inclusion bodies; Homo sapiens [Vasiljeva 2005]
- expression of Cat S; Homo sapiens [Wang 2006]
- gene CTSS, real-time PCR enzyme expression analysis; Homo sapiens [BRENDA reference 753917]
- gene PfCTSSa, DNA and amino acid sequence determination and analysis, sequence comparisons and phylogenic analysis, quantitative expression analysis, recombinant expression in Escherichia coli strain BL21(DE3); Tachysurus fulvidraco [Wang 2017]
- genetic profiling and expression analysis of CatS in adipose tissue of non-obese and obese individuals; Homo sapiens [Taleb 2005]
- His-tagged version expressed in Escherichia coli; Homo sapiens [Chen 2010]
- human CatS is obtained by autocatalytic processing of the zymogene expressed in Escherichia coli; Homo sapiens [Luetzner 2008]
- human recombinant cathepsin S expressed in a murine myeloma NS0 cells is used; Homo sapiens [Cheng 2008]
- human recombinant CatS expressed in Escherichia coli; Homo sapiens [Markt 2008]
- recombinant expression in Escherichia coli; Homo sapiens [Wilder 2011]
- the cathepsin S propeptide is expressed in Escherichia coli BL21(DE3) cells; Homo sapiens [Burden 2008]
- the cDNA encoding proenzyme of PoCtS is expressed in Escherichia coli as a fusion protein with glutathione S-transferase in a pGEX-4T-1 vector. The recombinant proPoCtS protein is overexpressed in Escherichia coli BL21(DE3) as a 60 kDa fusion protein; Paralichthys olivaceus [Kim 2010]
- the gene encoding Cat S is located on chromosome 1q21; Homo sapiens [Liu 2004]
- wild type human CatS is cloned into pcDNA3, CatS overexpression is involved in radioresistance; Homo sapiens [Seo 2009]

References:
[Maciewicz 1988] Maciewicz, R.A.; Etherington, D.J. A comparison of four cathepsins (B, L, N and S) with collagenolytic activity from rabbit spleen (1988), Biochem. J., 256, 433-440.
[Baker 2003] Baker, S.M.; Karlsson, L.; Thurmond, R.L. Cloning, expression, purification, and activity of dog (Canis familiaris) and monkey (Saimiri boliviensis) cathepsin S (2003), Protein Expr. Purif., 28, 93-101.
[Mason 2001] Mason, C.S.; Lamers, M.B.; Henderson, I.M.; Monk, T.; Williams, D.H. Baculoviral expression and characterization of rodent cathepsin S (2001), Protein Expr. Purif., 23, 45-54.
[McGrath 1998] McGrath, M.E.; Palmer, J.T.; Bromme, D.; Somoza, J.R. Crystal structure of human cathepsin S (1998), Protein Sci., 7, 1294-1302.
[Pauly 2003] Pauly, T.A.; Sulea, T.; Ammirati, M.; Sivaraman, J.; Danley, D.E.; Griffor, M.C.; Kamath, A.V.; Wang, I.K.; Laird, E.R.; Seddon, A.P.; Menard, R.; Cygler, M.; Rath, V.L. Specificity determinants of human cathepsin s revealed by crystal structures of complexes (2003), Biochemistry, 42, 3203-3213.
[Pietschmann 2002] Pietschmann, S.; Fehn, M.; Kaulmann, G.; Wenz, I.; Wiederanders, B.; Schilling, K. Foldase function of the cathepsin S proregion is strictly based upon its domain structure (2002), J. Biol. Chem., 383, 1453-1458.
[Quraishi 2001] Quraishi, O.; Storer, A.C. Identification of internal autoproteolytic cleavage sites within the prosegments of recombinant procathepsin B and procathepsin S. Contribution of a plausible unimolecular autoproteolytic event for the processing of zymogens belonging to the papain family (2001), J. Biol. Chem., 276, 8118-8124.
[Wiederanders 2000] Wiederanders, B. The function of propeptide domains of cysteine proteinases (2000), Adv. Exp. Med. Biol., 477, 261-270.
[Ward 2002] Ward, Y.D.; Thomson, D.S.; Frye, L.L.; Cywin, C.L.; Morwick, T.; Emmanuel, M.J.; Zindell, R.; McNeil, D.; Bekkali, Y.; Girardot, M.; Hrapchak, M.; DeTuri, M.; Crane, K.; White, D.; Pav, S.; Wang, Y.; Hao, M.H.; Grygon, C.A.; Labadia, M.E.; Freeman, D.M.; Davidson, W.; Hopkins, J.L.; Brown, M.L.; Spero, D.M.; Giradot, M. Design and synthesis of dipeptide nitriles as reversible and potent Cathepsin S inhibitors (2002), J. Med. Chem., 45, 5471-5482.
[Schmid 1997] Schmid, H.; Koop, M.; Utermann, S.; Lambacher, L.; Mayer, P.; Schaefer, L. Specific catalytic activity of cathepsin S in comparison to cathepsins B and L along the rat nephron (1997), Biol. Chem., 378, 61-69.
[Thurmond 2004] Thurmond, R.L.; Sun, S.; Sehon, C.A.; Baker, S.M.; Cai, H.; Gu, Y.; Jiang, W.; Riley, J.P.; Williams, K.N.; Edwards, J.P.; Karlsson, L. Identification of a potent and selective noncovalent cathepsin S inhibitor (2004), J. Pharmacol. Exp. Ther., 308, 268-276.
[Tobbell 2002] Tobbell, D.A.; Middleton, B.J.; Raines, S.; Needham, M.R.; Taylor, I.W.; Beveridge, J.Y.; Abbott, W.M. Identification of in vitro folding conditions for procathepsin S and cathepsin S using fractional factorial screens (2002), Protein Expr. Purif., 24, 242-254.
[Kirschke 1986] Kirschke, H.; Schmidt, I.; Wiederanders, B. Cathepsin S. The cysteine proteinase from bovine lymphoid tissue is distinct from cathepsin L (EC 3.4.22.15) (1986), Biochem. J., 240, 455-459.
[Cookson 1985] Cookson, E.J.; Beynon, R.J. Pyridoxal phosphate as a specific label for fragments of glycogen phosphorylase (1985), Biochem. Soc. Trans., 13, 1168-1170.
[Brömme 1989] Brömme, D.; Steinert, A.; Friebe, S.; Fittkau, S.; Wiederanders, B.; Kirschke, H. The specificity of bovine spleen cathepsin S. A comparison with rat liver cathepsins L and B (1989), Biochem. J., 264, 475-481.
[Wiederanders 1992] Wiederanders, B.; Brömme, D.; Kirschke, H.; Von Figura, K.; Schmidt, B.; Peters, C. Phylogenetic conservation of cysteine proteinases. Cloning and expression of a cDNA coding for human cathepsin S (1992), J. Biol. Chem., 267, 13708-13713.
[Kirschke 1989] Kirschke, H.; Wiederanders, B.; Brömme, D.; Rinne, A. Cathepsin S from bovine spleen. Purification, distribution, intracellular localization and action on proteins (1989), Biochem. J., 264, 467-473.
[Brömme 1996] Brömme, D.; McGrath, M.E. High level expression and crystallization of recombinant human cathepsin S (1996), Protein Sci., 5, 789-791.
[Shi 1992] Shi, G.P.; Munger, J.S.; Meara, J.P.; Rich, D.H.; Chapman, H.A. Molecular cloning and expression of human alveolar macrophage cathepsin S, an elastinolytic cysteine protease (1992), J. Biol. Chem., 267, 7258-7262.
[Petanceska 1992] Petanceska, S.; Devi, L. Sequence analysis, tissue distribution, and expression of rat cathepsin S (1992), J. Biol. Chem., 267, 26038-26043.
[Kopitar 1996] Kopitar, G.; Dolinar, M.; Strukelj, B.; Pungercar, B.; Turk, V. Folding and activation of human procathepsin S from inclusion bodies produced in Escherichia coli (1996), Eur. J. Biochem., 236, 558-562.
[Brömme 1993] Brömme, D.; Bonneau, P.R.; Lachance, P.; Wiederanders, B.; Kirschke, H.; Peters, C.; Thomas, D.Y.; Storer, A.C.; Vernet, T. Functional expression of human cathepsin S in Saccharomyces cerevisiae. Purification and characterization of the recombinant enzyme (1993), J. Biol. Chem., 268, 4832-4838.
[Brömme 1991] Brömme, D.; Kirschke, H.; Rinne, R. Tight-binding inhibition of cathepsin S by cystatins (1991), Biomed. Biochim. Acta, 50, 631-635.
[Dolenc 1992] Dolenc, I.; Ritonja, A.; Colic, A.; Podobnik, M.; Ogrinc, T.; Turk, V. Bovine cathepsins S and L: isolation and amino acid sequences (1992), Biol. Chem. Hoppe-Seyler, 373, 407-412.
[Alper 2006] Alper, P.B.; Liu, H.; Chatterjee, A.K.; Nguyen, K.T.; Tully, D.C.; Tumanut, C.; Li, J.; Harris, J.L.; Tuntland, T.; Chang, J.; Gordon, P.; Hollenbeck, T.; Karanewsky, D.S. Arylaminoethyl amides as noncovalent inhibitors of cathepsin S. Part 2: optimization of P1 and N-aryl (2006), Bioorg. Med. Chem. Lett., 16, 1486-1490.
[Tully 2006a] Tully, D.C.; Liu, H.; Alper, P.B.; Chatterjee, A.K.; Epple, R.; Roberts, M.J.; Williams, J.A.; Nguyen, K.T.; Woodmansee, D.H.; Tumanut, C.; Li, J.; Spraggon, G.; Chang, J.; Tuntland, T.; Harris, J.L.; Karanewsky, D.S. Synthesis and evaluation of arylaminoethyl amides as noncovalent inhibitors of cathepsin S. Part 3: heterocyclic P3 (2006), Bioorg. Med. Chem. Lett., 16, 1975-1980.
[Liu 2004] Liu, W.; Spero, D.M. Cysteine protease cathepsin S as a key step in antigen presentation (2004), Drug News Perspect., 17, 357-363.
[Boes 2005] Boes, M.; van der Wel, N.; Peperzak, V.; Kim, Y.M.; Peters, P.J.; Ploegh, H. In vivo control of endosomal architecture by class II-associated invariant chain and cathepsin S (2005), Eur. J. Immunol., 35, 2552-2562.
[Taleb 2005] Taleb, S.; Lacasa, D.; Bastard, J.P.; Poitou, C.; Cancello, R.; Pelloux, V.; Viguerie, N.; Benis, A.; Zucker, J.D.; Bouillot, J.L.; Coussieu, C.; Basdevant, A.; Langin, D.; Clement, K. Cathepsin S, a novel biomarker of adiposity: relevance to atherogenesis (2005), FASEB J., 19, 1540-1542.
[Vasiljeva 2005] Vasiljeva, O.; Dolinar, M.; Pungercar, J.R.; Turk, V.; Turk, B. Recombinant human procathepsin S is capable of autocatalytic processing at neutral pH in the presence of glycosaminoglycans (2005), FEBS Lett., 579, 1285-1290.
[Shen 2004] Shen, L.; Sigal, L.J.; Boes, M.; Rock, K.L. Important role of cathepsin S in generating peptides for TAP-independent MHC class I crosspresentation in vivo (2004), Immunity, 21, 155-165.
[Wang 2006] Wang, B.; Sun, J.; Kitamoto, S.; Yang, M.; Grubb, A.; Chapman, H.A.; Kalluri, R.; Shi, G.P. Cathepsin S controls angiogenesis and tumor growth via matrix-derived angiogenic factors (2006), J. Biol. Chem., 281, 6020-6029.
[Yang 2005] Yang, H.; Kala, M.; Scott, B.G.; Goluszko, E.; Chapman, H.A.; Christadoss, P. Cathepsin S is required for murine autoimmune myasthenia gravis pathogenesis (2005), J. Immunol., 174, 1729-1737.
[Rueckrich 2006] Rueckrich, T.; Brandenburg, J.; Cansier, A.; Mueller, M.; Stevanovic, S.; Schilling, K.; Wiederanders, B.; Beck, A.; Melms, A.; Reich, M.; Driessen, C.; Kalbacher, H. Specificity of human cathepsin S determined by processing of peptide substrates and MHC class II-associated invariant chain (2006), Biol. Chem., 387, 1503-1511.
[Novinec 2007] Novinec, M.; Grass, R.N.; Stark, W.J.; Turk, V.; Baici, A.; Lenarcic, B. Interaction between human cathepsins K, L, and S and elastins: mechanism of elastinolysis and inhibition by macromolecular inhibitors (2007), J. Biol. Chem., 282, 7893-7902.
[Chang 2007] Chang, W.W.; Wu, H.; Yeh, C.; Wu, C.; Chang, J. Lysosomal cysteine proteinase cathepsin S as a potential target for anti-cancer therapy (2007), J. Cancer Mol., 3, 5-14.
[Burden 2008] Burden, R.E.; Snoddy, P.; Buick, R.J.; Johnston, J.A.; Walker, B.; Scott, C.J. Recombinant cathepsin S propeptide attenuates cell invasion by inhibition of cathepsin L-like proteases in tumor microenvironment (2008), Mol. Cancer Ther., 7, 538-547.
[Kramer 2007] Kramer, G.; Paul, A.; Kreusch, A.; Schueler, S.; Wiederanders, B.; Schilling, K. Optimized folding and activation of recombinant procathepsin L and S produced in Escherichia coli (2007), Protein Expr. Purif., 54, 147-156.
[Cheng 2008] Cheng, F.C.; Feng, J.J.; Chen, K.H.; Imanishi, H.; Fujishima, M.; Takekoshi, H.; Naoki, Y.; Shimoda, M. Chlorella powder inhibits the activities of peptidase cathepsin S, PLA2, cyclooxygenase-2, thromboxane synthase, tyrosine phosphatases, tumor necrosis factor-alpha converting enzyme, calpain and kinases (2008), Int. J. Food Sci. Nutr., 60 Suppl 1, 89-98.
[de Nooijer 2009] de Nooijer, R.; Bot, I.; von der Thuesen, J.H.; Leeuwenburgh, M.A.; Overkleeft, H.S.; Kraaijeveld, A.O.; Dorland, R.; van Santbrink, P.J.; van Heiningen, S.H.; Westra, M.M.; Kovanen, P.T.; Jukema, J.W.; van der Wall, E.E.; van Berkel, T.J.; Shi, G.P.; Biessen, E.A. Leukocyte cathepsin S is a potent regulator of both cell and matrix turnover in advanced atherosclerosis (2009), Arterioscler. Thromb. Vasc. Biol., 29, 188-194.
[Ayesa 2009] Ayesa, S.; Lindquist, C.; Agback, T.; Benkestock, K.; Classon, B.; Henderson, I.; Hewitt, E.; Jansson, K.; Kallin, A.; Sheppard, D.; Samuelsson, B. Solid-phase parallel synthesis and SAR of 4-amidofuran-3-one inhibitors of cathepsin S: effect of sulfonamides P3 substituents on potency and selectivity (2009), Bioorg. Med. Chem., 17, 1307-1324.
[Leichsenring 2008] Leichsenring, A.; Baecker, I.; Wendt, W.; Andriske, M.; Schmitz, B.; Stichel, C.C.; Luebbert, H. Differential expression of cathepsin S and X in the spinal cord of a rat neuropathic pain model (2008), BMC Neurosci., 9, 80.
[Wendt 2008] Wendt, W.; Luebbert, H.; Stichel, C.C. Upregulation of cathepsin S in the aging and pathological nervous system of mice (2008), Brain Res., 1232, 7-20.
[Aikawa 2009] Aikawa, E.; Aikawa, M.; Libby, P.; Figueiredo, J.L.; Rusanescu, G.; Iwamoto, Y.; Fukuda, D.; Kohler, R.H.; Shi, G.P.; Jaffer, F.A.; Weissleder, R. Arterial and aortic valve calcification abolished by elastolytic cathepsin S deficiency in chronic renal disease (2009), Circulation, 119, 1785-1794.
[Polyakova 2009] Polyakova, O.; Dear, D.; Stern, I.; Martin, S.; Hirst, E.; Bawumia, S.; Nash, A.; Dodson, G.; Bronstein, I.; Bayley, P.M. Proteolysis of prion protein by cathepsin S generates a soluble beta-structured intermediate oligomeric form, with potential implications for neurotoxic mechanisms (2009), Eur. Biophys. J., 38, 209-218.
[Seo 2009] Seo, H.R.; Bae, S.; Lee, Y.S. Radiation-induced cathepsin S is involved in radioresistance (2009), Int. J. Cancer, 124, 1794-1801.
[Luetzner 2008] Luetzner, N.; Kalbacher, H. Quantifying cathepsin S activity in antigen presenting cells using a novel specific substrate (2008), J. Biol. Chem., 283, 36185-36194.
[Markt 2008] Markt, P.; McGoohan, C.; Walker, B.; Kirchmair, J.; Feldmann, C.; De Martino, G.; Spitzer, G.; Distinto, S.; Schuster, D.; Wolber, G.; Laggner, C.; Langer, T. Discovery of novel cathepsin S inhibitors by pharmacophore-based virtual high-throughput screening (2008), J. Chem. Inf. Model., 48, 1693-1705.
[Irie 2008d] Irie, O.; Kosaka, T.; Ehara, T.; Yokokawa, F.; Kanazawa, T.; Hirao, H.; Iwasaki, A.; Sakaki, J.; Teno, N.; Hitomi, Y.; Iwasaki, G.; Fukaya, H.; Nonomura, K.; Tanabe, K.; Koizumi, S.; Uchiyama, N.; Bevan, S.J.; Malcangio, M.; Gentry, C.; Fox, A.J.; Yaqoob, M.; Culshaw, A.J.; Allan Hallett, A.J. Discovery of orally bioavailable cathepsin S inhibitors for the reversal of neuropathic pain (2008), J. Med. Chem., 51, 5502-5505.
[Yeh 2008] Yeh, H.Y.; Klesius, P.H. Molecular cloning, sequencing and characterization of channel catfish (Ictalurus punctatus, Rafinesque 1818) cathepsin S gene (2008), Vet. Immunol. Immunopathol., 126, 382-387.
[Coppini 2010] Coppini, L.P.; Barros, N.M.; Oliveira, M.; Hirata, I.Y.; Alves, M.F.; Paschoalin, T.; Assis, D.M.; Juliano, M.A.; Puzer, L.; Broemme, D.; Carmona, A.K. Plasminogen hydrolysis by cathepsin S and identification of derived peptides as selective substrate for cathepsin V and cathepsin L inhibitor (2010), Biol. Chem., 391, 561-570.
[Li 2009] Li, J.; Petrassi, H.; Tumanut, C.; Masick, B.; Trussell, C.; Harris, J. Substrate optimization for monitoring cathepsin C activity in live cells (2009), Bioorg. Med. Chem., 17, 1064-1070.
[Lindahl 2009] Lindahl, C.; Simonsson, M.; Bergh, A.; Thysell, E.; Antti, H.; Sund, M.; Wikstroem, P. Increased levels of macrophage-secreted cathepsin S during prostate cancer progression in TRAMP mice and patients (2009), Cancer Genomics Proteomics, 6, 149-159.
[Chen 2010] Chen, J.C.; Uang, B.J.; Lyu, P.C.; Chang, J.Y.; Liu, K.J.; Kuo, C.C.; Hsieh, H.P.; Wang, H.C.; Cheng, C.S.; Chang, Y.H.; Chang, M.D.; Chang, W.S.; Lin, C.C. Design and synthesis of alpha-ketoamides as cathepsin S inhibitors with potential applications against tumor invasion and angiogenesis (2010), J. Med. Chem., 53, 4545-4549.
[Oliveira 2010] Oliveira, M.; Torquato, R.J.; Alves, M.F.; Juliano, M.A.; Broemme, D.; Barros, N.M.; Carmona, A.K. Improvement of cathepsin S detection using a designed FRET peptide based on putative natural substrates (2010), Peptides, 31, 562-567.
[Wilder 2011] Wilder, C.L.; Park, K.Y.; Keegan, P.M.; Platt, M.O. Manipulating substrate and pH in zymography protocols selectively distinguishes cathepsins K, L, S, and V activity in cells and tissues (2011), Arch. Biochem. Biophys., 516, 52-57.
[Kim 2010] Kim, N.Y.; Ahn, S.J.; Lee, A.R.; Seo, J.S.; Kim, M.S.; Kim, J.K.; Chung, J.K.; Lee, H.H. Cloning, expression analysis and enzymatic characterization of cathepsin S from olive flounder (Paralichthys olivaceus) (2010), Comp. Biochem. Physiol. B, 157, 238-247.
[Hamm-Alvarez 2014] Hamm-Alvarez, S.; Janga, S.; Edman, M.; Madrigal, S.; Shah, M.; Frousiakis, S.; Renduchintala, K.; Zhu, J.; Bricel, S.; Silka, K.; Bach, D.; Heur, M.; Christianakis, S.; Arkfeld, D.; Irvine, J.; Mack, W.; Stohl, W. Tear cathepsin s as a candidate biomarker for sjögrens syndrome (2014), Arthritis Rheumatol., 66, 1872-1881.
[Barry 2012] Barry, Z.T.; Platt, M.O. Cathepsin S cannibalism of cathepsin K as a mechanism to reduce type I collagen degradation (2012), J. Biol. Chem., 287, 27723-27730.
[Wang 2017] Wang, Y.; Liu, X.; Lv, S.; Ren, J.; Ke, F. Identification and activity of a paralog of cathepsin S from yellow catfish (Pelteobagrus fulvidraco) involved in immune response (2017), Fish Shellfish Immunol., 61, 16-23 .
[Dekita 2017] Dekita, M.; Wu, Z.; Ni, J.; Zhang, X.; Liu, Y.; Yan, X.; Nakanishi, H.; Takahashi, I. Cathepsin S is involved in Th17 differentiation through the upregulation of IL-6 by activating PAR-2 after systemic exposure to lipopolysaccharide from Porphyromonas gingivalis (2017), Front. Pharmacol., 8, 470 .
[Sun 2016] Sun, B.G.; Chi, H. Cathepsin S of Sciaenops ocellatus identification, transcriptional expression and enzymatic activity (2016), Int. J. Biol. Macromol., 82, 76-82 .
[BRENDA reference 753917] BRENDA reference 753917 
[Kumar Vr 2016] Kumar Vr, S.; Darisipudi, M.N.; Steiger, S.; Devarapu, S.K.; Tato, M.; Kukarni, O.P.; Mulay, S.R.; Thomasova, D.; Popper, B.; Demleitner, J.; Zuchtriegel, G.; Reichel, C.; Cohen, C.D.; Lindenmeyer, M.T.; Liapis, H.; Moll, S.; Reid, E.; Stitt, A.W.; Schott, B.; Gruner, S.; Haap, W.; Ebeling, M.; Hartmann, G. Cathepsin S cleavage of protease-activated receptor-2 on endothelial cells promotes microvascular diabetes complications (2016), J. Am. Soc. Nephrol., 27, 1635-1649 .